RPL27: pathway-derived functional interactions
Reactome functional interaction network. Organism: Homo sapiens.

- RPL27 acts on [catalysis, same complex, shared input] EEF1A1.
- RPL27 acts on [catalysis] EIF2S1, EIF2S2, EIF2S3.
- RPL27 acts on and is acted on by [catalysis, same complex, shared input] FAU, RPL10, RPL10A, RPL11, RPL12, RPL13, RPL13A, RPL14, RPL15, RPL17, RPL18, RPL18A, RPL19, RPL21, RPL22, RPL23, RPL23A, RPL24, RPL26, RPL27A, RPL28, RPL29, RPL3, RPL30, RPL31, RPL32, RPL34, RPL35, RPL35A, RPL36, RPL36A, RPL37, RPL37A, RPL38, RPL39, RPL4, RPL41, RPL5, RPL6, RPL7, RPL7A, RPL8, RPL9, RPLP0, RPLP1, RPLP2, RPS10, RPS11, RPS12, RPS13, RPS14, RPS15, RPS15A, RPS16, RPS17, RPS18, RPS19, RPS2, RPS20, RPS21, RPS23, RPS24, RPS25, RPS26, RPS27, RPS27A, RPS28, RPS29, RPS3, RPS3A, RPS4X, RPS4Y1, RPS5, RPS6, RPS7, RPS8, RPS9, RPSA, UBA52.
- RPL27 is acted on by [activation] DNAJC3, GRSF1.
- RPL27 is acted on by [catalysis, same complex, shared input] SECISBP2.
- RPL27 is acted on by [catalysis] SEC11A, SEC11C, SPCS1, SPCS2, SPCS3.
- RPL27 is functionally linked, without direction, to [same complex, shared input] CASC3, DDOST, EEFSEC, EIF4A3, EIF4G1, EIF5B, ETF1, GSPT1, GSPT2, IMPACT, MAGOH, MAGOHB, NCBP1, NCBP2, PABPC1, PPP2CA, PPP2R1A, PPP2R2A, RBM8A, RNPS1, RPN1, RPN2, SEC61B, SEC61G, SMG1, SMG5, SMG6, SMG7, SMG8, SMG9, SRP14, SRP19, SRP54, SRP68, SRP72, SRP9, SRPRA, SRPRB, SSR1, SSR2, SSR3, SSR4, TRAM1, UPF1, UPF2, UPF3A, UPF3B.
- RPL27 is functionally linked, without direction, to [same complex] EIF2AK4, GCN1.
- RPL27 is functionally linked, without direction, to [shared input] DCP1A, EEF2, EIF1AX, PNRC2.